HEMGN: innate immunity interactions
Curated in InnateDB. Organism: Homo sapiens.

CTBP1 physically associates with HEMGN (physical association). coimmunoprecipitation, epithelial cell, embryonic kidney cell line, PMID 21988832